Type: synthetic organic

Targets:
- B-Raf proto-oncogene, serine/threonine kinase [BRAF] (inhibitor, inhibition; pIC50 7.5; human; PMID 25500121)
- LCK proto-oncogene, Src family tyrosine kinase [LCK] (inhibitor, inhibition; pIC50 8.5; human; PMID 25500121)
- Raf-1 proto-oncogene, serine/threonine kinase [RAF1] (inhibitor, inhibition; pIC50 8.2; human; PMID 25500121)
- SRC proto-oncogene, non-receptor tyrosine kinase [SRC] (inhibitor, inhibition; pIC50 8.0; human; PMID 25500121)

Ligand: CCT241161